raocyclamide B (cpd22666) in ModelSEED biochemistry

formula C27H32N6O6S, charge 0, mass 568.0; SMILES CCC(C)C1NC(=O)c2coc(n2)C(C)NC(=O)C(CO)NC(=O)C(Cc2ccccc2)NC(=O)c2csc1n2; InChIKey YHWCLQASEOOYBT-UHFFFAOYSA-N

MetaCyc CPD-10399

Formed in:
- H2O [inside] + ATP [inside] + raocyclamide B [outside] => ADP [inside] + Phosphate [inside] + H+ [inside] + raocyclamide B [inside] (rxn18620, EC 3.6.3.23)